STIM1 (Homo sapiens): relations recorded in PhosphoSitePlus

STIM1 has its phosphorylation controlled by CDK1 [PMID 18669648, 19690332, 19881501, 20071362, 21983960, 22617229 and 10 more]; MAPK1 [PMID 17924679, 18088087, 18578522, 18669648, 19413330, 19415658 and 47 more]; PRKAA1 [PMID 16674116, 17137347, 18578522, 19367720, 19651622, 19690332 and 27 more]; PRKAB1 [PMID 16674116, 17137347, 18578522, 19367720, 19651622, 19690332 and 27 more]; PRKACA [PMID 25504574, 29326165]; PRKAG2 [PMID 16674116, 17137347, 18578522, 19367720, 19651622, 19690332 and 27 more]; PTK2B [PMID 28218251, 30975919].